# Neurodevelopmental disorder with or without autism or seizures
KEGG disease H02864
Category: Congenital malformation

Neurodevelopmental disorder with or without autism or seizures (NEDAUS) is caused by heterozygous mutations in the CUL3 gene, which encodes a core component of the ubiquitin E3 ligase complex. Recent studies have identified CUL3 mutations as significant contributors to autism spectrum disorder (ASD).

Genes
CUL3 (cullin 3)

Pathways
Ubiquitin mediated proteolysis (hsa04120)

Networks
Cytoskeleton in neurons (nt06541)

Parent group
Neurodevelopmental disorder with defects of ubiquitin-proteasome system

Classification
Human diseases in ICD-11 classification > 20 Developmental anomalies > LD90  Conditions with disorders of intellectual development as a relevant clinical feature
Pathway-based classification of diseases > Cellular process > nt06541  Cytoskeleton in neurons

Cross-references
ICD-11: LD90.Y
OMIM: 619239

References
Dong Z et al. CUL3 Deficiency Causes Social Deficits and Anxiety-like Behaviors by Impairing Excitation-Inhibition Balance through the Promotion of Cap-Dependent Translation. Neuron 105:475-490.e6 (2020) doi:10.1016/j.neuron.2019.10.035
Kong A et al. Rate of de novo mutations and the importance of father's age to disease risk. Nature 488:471-5 (2012) doi:10.1038/nature11396
